MNXR171687: isophthalyl-CoA carboxy-lyase

Reaction: benzoyl-CoA (MNXM1363941) + CO2 (MNXM13) = H(+) (MNXM1) + isophthalyl-CoA (MNXM747355)
Mass and charge balanced.
Compounds:
- benzoyl-CoA (MNXM1363941; chebi:57369), C28H36N7O17P3S, charge -4, SMILES CC(C)(COP(=O)([O-])OP(=O)([O-])OC[C@H]1O[C@@H](N2C=NC3=C2N=CN=C3N)[C@H](O)[C@@H]1OP(=O)([O-])[O-])[C@@H](O)C(=O)NCCC(=O)NCCSC(=O)C1=CC=CC=C1
- CO2 (MNXM13; chebi:16526), CO2, charge 0, SMILES O=C=O
- H(+) (MNXM1; mnx:PROTON), H, charge 1, SMILES [H+]
- isophthalyl-CoA (MNXM747355; chebi:143791), C29H35N7O19P3S, charge -5, SMILES CC(C)(COP(=O)([O-])OP(=O)([O-])OC[C@H]1O[C@@H](N2C=NC3=C2N=CN=C3N)[C@H](O)[C@@H]1OP(=O)([O-])[O-])[C@@H](O)C(=O)NCCC(=O)NCCSC(=O)C1=CC(C(=O)[O-])=CC=C1
EC numbers: 4.1.1.118 (isophthalyl-CoA decarboxylase)

The same reaction in each source database:
- KEGG R12486 (isophthalyl-CoA carboxy-lyase): Isophthalyl-CoA <=> Benzoyl-CoA + CO2
- MetaCyc RXN-20752: isophthalyl-CoA + H+ => benzoyl-CoA + CO2
- Rhea 61640: isophthalyl-CoA + H(+) = benzoyl-CoA + CO2
